MNXR171977: reaction in the MetaNetX namespace

Reaction: L-cysteinyl-[protein] (MNXM1089926) + an acyl-CoA (MNXM729257) = an S-acyl-L-cysteinyl-[protein] (MNXM1091227) + CoA (MNXM727276)
Not balanced or not checked.
Compounds:
- L-cysteinyl-[protein] (MNXM1089926; rheaG:10131)
- an acyl-CoA (MNXM729257; chebi:58342), C22H31N7O17P3S*, charge -4, SMILES [*]C(=O)SCCNC(=O)CCNC(=O)[C@H](O)C(C)(C)COP(=O)([O-])OP(=O)([O-])OC[C@H]1O[C@@H](N2C=NC3=C2N=CN=C3N)[C@H](O)[C@@H]1OP(=O)([O-])[O-]
- an S-acyl-L-cysteinyl-[protein] (MNXM1091227; rheaG:16330)
- CoA (MNXM727276; chebi:57287), C21H32N7O16P3S, charge -4, SMILES CC(C)(COP(=O)([O-])OP(=O)([O-])OC[C@H]1O[C@@H](N2C=NC3=C2N=CN=C3N)[C@H](O)[C@@H]1OP(=O)([O-])[O-])[C@@H](O)C(=O)NCCC(=O)NCCS

The same reaction in each source database:
- Rhea 63372: L-cysteinyl-[protein] + an acyl-CoA = an S-acyl-L-cysteinyl-[protein] + CoA
